Curated chemical-gene interactions, Comparative Toxicogenomics Database
Organism: Bos taurus

The compound results in increased phosphorylation of protein:
- AKT1, MAPK1, MAPK3 (PMID 27798282)

The compound results in increased expression of mRNA:
- GJA1, IFNT2 (PMID 27798282)

Effects on cell and tissue processes:
- [the compound results in increased meiotic cell cycle process involved in oocyte maturation] which results in increased meiosis I/meiosis II transition, in Oocytes (PMID 27798282)
- the compound results in increased meiotic cell cycle process involved in oocyte maturation, in Oocytes (PMID 27798282)

Compound: HU 211 (MeSH C062018)
